# ydfI regulon

Organism: Bacillus subtilis subsp. subtilis str. 168
Source: Abasy Atlas

Activated targets (1):
- ydfJ (BSU05430), membrane protein: weak evidence

Regulator gene: BSU05420, two-component response regulator [YdfH]
